Peptidoglycan biosynthesis in Clostridium acetobutylicum (strain ATCC 824 / DSM 792 / JCM 1419 / IAM 19013 / LMG 5710 / NBRC 13948 / NRRL B-527 / VKM B-1787 / 2291 / W)

Class: Cell wall biogenesis

Member: D-alanine--D-alanine ligase, gene ddl (CA_C2895), UniProt Q97F58, EC 6.3.2.4
  2 D-alanine + ATP = D-alanyl-D-alanine + ADP + phosphate + H(+) [RHEA:11224]
  Cofactors: Mg(2+), Mn(2+)
  Location: Cytoplasm
  Evidence for the pathway: by sequence model
Member: Phospho-N-acetylmuramoyl-pentapeptide-transferase, gene mraY (CA_C2127), UniProt Q97H86, EC 2.7.8.13
  UDP-N-acetyl-alpha-D-muramoyl-L-alanyl-gamma-D-glutamyl-meso-2,6-diaminopimeloyl-D-alanyl-D-alanine + di-trans,octa-cis-undecaprenyl phosphate = di-trans,octa-cis-undecaprenyl diphospho-N-acetyl-alpha-D-muramoyl-L-alanyl-D-glutamyl-meso-2,6-diaminopimeloyl-D-alanyl-D-alanine + UMP [RHEA:28386]
  Cofactors: Mg(2+)
  Location: Cell membrane; Multi-pass membrane protein
  Evidence for the pathway: by sequence model
Member: UDP-N-acetylglucosamine 1-carboxyvinyltransferase 1, gene murA1 (CA_C2862), UniProt Q97F79, EC 2.5.1.7
  phosphoenolpyruvate + UDP-N-acetyl-alpha-D-glucosamine = UDP-N-acetyl-3-O-(1-carboxyvinyl)-alpha-D-glucosamine + phosphate [RHEA:18681]
  Location: Cytoplasm
  Evidence for the pathway: by sequence model
Member: UDP-N-acetylglucosamine 1-carboxyvinyltransferase 2, gene murA2 (CA_C3539), UniProt Q97DD9, EC 2.5.1.7
  phosphoenolpyruvate + UDP-N-acetyl-alpha-D-glucosamine = UDP-N-acetyl-3-O-(1-carboxyvinyl)-alpha-D-glucosamine + phosphate [RHEA:18681]
  Location: Cytoplasm
  Evidence for the pathway: by sequence model
Member: UDP-N-acetylenolpyruvoylglucosamine reductase, gene murB (CA_C0510), UniProt Q97LP4, EC 1.3.1.98
  UDP-N-acetyl-alpha-D-muramate + NADP(+) = UDP-N-acetyl-3-O-(1-carboxyvinyl)-alpha-D-glucosamine + NADPH + H(+) [RHEA:12248]
  Cofactors: FAD
  Location: Cytoplasm
  Function: Cell wall formation.
  Evidence for the pathway: by sequence model
Member: UDP-N-acetylmuramate--L-alanine ligase, gene murC (CA_C3225), UniProt Q97E89, EC 6.3.2.8
  UDP-N-acetyl-alpha-D-muramate + L-alanine + ATP = UDP-N-acetyl-alpha-D-muramoyl-L-alanine + ADP + phosphate + H(+) [RHEA:23372]
  Location: Cytoplasm
  Function: Cell wall formation.
  Evidence for the pathway: by sequence model
Member: UDP-N-acetylmuramoylalanine--D-glutamate ligase, gene murD (CA_C3194), UniProt Q97EB9, EC 6.3.2.9
  UDP-N-acetyl-alpha-D-muramoyl-L-alanine + D-glutamate + ATP = UDP-N-acetyl-alpha-D-muramoyl-L-alanyl-D-glutamate + ADP + phosphate + H(+) [RHEA:16429]
  Location: Cytoplasm
  Evidence for the pathway: by sequence model
Member: UDP-N-acetylmuramoyl-L-alanyl-D-glutamate--2,6-diaminopimelate ligase 1, gene murE1 (CA_C2129), UniProt Q97H84, EC 6.3.2.13
  UDP-N-acetyl-alpha-D-muramoyl-L-alanyl-D-glutamate + meso-2,6-diaminopimelate + ATP = UDP-N-acetyl-alpha-D-muramoyl-L-alanyl-gamma-D-glutamyl-meso-2,6-diaminopimelate + ADP + phosphate + H(+) [RHEA:23676]
  Cofactors: Mg(2+)
  Location: Cytoplasm
  Function: Catalyzes the addition of meso-diaminopimelic acid to the nucleotide precursor UDP-N-acetylmuramoyl-L-alanyl-D-glutamate (UMAG) in the biosynthesis of bacterial cell-wall peptidoglycan.
  Evidence for the pathway: by sequence model
Member: UDP-N-acetylmuramoyl-L-alanyl-D-glutamate--2,6-diaminopimelate ligase 2, gene murE2 (CA_C2819), UniProt Q97FC1, EC 6.3.2.13
  UDP-N-acetyl-alpha-D-muramoyl-L-alanyl-D-glutamate + meso-2,6-diaminopimelate + ATP = UDP-N-acetyl-alpha-D-muramoyl-L-alanyl-gamma-D-glutamyl-meso-2,6-diaminopimelate + ADP + phosphate + H(+) [RHEA:23676]
  Cofactors: Mg(2+)
  Location: Cytoplasm
  Function: Catalyzes the addition of meso-diaminopimelic acid to the nucleotide precursor UDP-N-acetylmuramoyl-L-alanyl-D-glutamate (UMAG) in the biosynthesis of bacterial cell-wall peptidoglycan.
  Evidence for the pathway: by sequence model
Member: UDP-N-acetylglucosamine--N-acetylmuramyl-(pentapeptide) pyrophosphoryl-undecaprenol N-acetylglucosamine transferase, gene murG (CA_C2231), UniProt Q97GY4, EC 2.4.1.227
  di-trans,octa-cis-undecaprenyl diphospho-N-acetyl-alpha-D-muramoyl-L-alanyl-D-glutamyl-meso-2,6-diaminopimeloyl-D-alanyl-D-alanine + UDP-N-acetyl-alpha-D-glucosamine = di-trans,octa-cis-undecaprenyl diphospho-[N-acetyl-alpha-D-glucosaminyl-(1->4)]-N-acetyl-alpha-D-muramoyl-L-alanyl-D-glutamyl-meso-2,6-diaminopimeloyl-D-alanyl-D-alanine + UDP + H(+) [RHEA:31227]
  Location: Cell membrane; Peripheral membrane protein; Cytoplasmic side
  Evidence for the pathway: by sequence model
Member: Glutamate racemase, gene murI (CA_C3250), UniProt Q97E66, EC 5.1.1.3
  L-glutamate = D-glutamate [RHEA:12813]
  Evidence for the pathway: by sequence model
Member: Penicillin-binding protein 1A, gene pbpA (CA_C2301), UniProt Q97GR5, EC 2.4.99.28, 3.4.16.4
  [GlcNAc-(1->4)-Mur2Ac(oyl-L-Ala-gamma-D-Glu-L-Lys-D-Ala-D-Ala)](n)-di-trans,octa-cis-undecaprenyl diphosphate + beta-D-GlcNAc-(1->4)-Mur2Ac(oyl-L-Ala-gamma-D-Glu-L-Lys-D-Ala-D-Ala)-di-trans,octa-cis-undecaprenyl diphosphate = [GlcNAc-(1->4)-Mur2Ac(oyl-L-Ala-gamma-D-Glu-L-Lys-D-Ala-D-Ala)](n+1)-di-trans,octa-cis-undecaprenyl diphosphate + di-trans,octa-cis-undecaprenyl diphosphate + H(+) [RHEA:23708]
  Preferential cleavage: (Ac)2-L-Lys-D-Ala-|-D-Ala. Also transpeptidation of peptidyl-alanyl moieties that are N-acyl substituents of D-alanine.
  Location: Cell membrane; Single-pass type II membrane protein
  Function: Cell wall formation. Synthesis of cross-linked peptidoglycan from the lipid intermediates. The enzyme has a penicillin-insensitive transglycosylase N-terminal domain (formation of linear glycan strands) and a penicillin-sensitive transpeptidase C-terminal domain (cross-linking of the peptide subunits).
Member: Peptidoglycan editing factor PgeF, gene pgeF (CA_C1699), UniProt P33664, EC 3.5.-.-
  Cofactors: Cu(2+), Zn(2+)
  Location: Cytoplasm
  Function: Proofreading amidase that contributes to the maintenance of cell wall composition and integrity (By similarity). It prevents the mis-incorporation of both L-serine and glycine containing precursors into the peptidoglycan (PG) sacculi (By similarity). Acts by hydrolyzing UDP-N-acetylmuramoyl-L-serine (UDP-MurNAc-L-Ser) to release L-serine and UDP-N-acetylmuramoyl-glycine (UDP-MurNAc-Gly) to release glycine, thereby preventing the mis-incorporation of these amino acids into the PG and ensuring that only the correct PG precursor, UDP-MurNAc-L-Ala, is incorporated (By similarity).
  Evidence for the pathway: by similarity
